Relations of Homo sapiens ALDH2 in PathBank, through Pathway Commons
The pairs below are inferred automatically from reactions and complexes. Any citations are for those, not for the pair itself.

ALDH2 catalyses a step that follows the step catalysed by ACAA2 [PMID 3597357, 4062874, 10453733, 10502673, 11047755, 12654921 and 2 more]; ALDH4A1; GPAM; HADH [PMID 12654921, 20195903, 20490924]; HADHA; HADHB [PMID 3597357, 4062874, 10453733, 10502673, 11047755]; MDH2; PPT1.
ALDH2 catalyses a step that precedes the step catalysed by ALDH4A1; DLAT; GPT [PMID 9866202, 10521434, 16489927]; GPT2 [PMID 9866202, 10521434, 16489927]; HADH [PMID 12654921, 20195903, 20490924]; HADHA; HADHB [PMID 3597357, 4062874, 10453733, 10502673, 11047755]; HSD17B10; MDH2; PDHA1; PDHB; SOD1; SOD2; SOD3.